Zymomonas mobilis ZM4 (BioModels BIOMD0000001088): Reactions with no subsystem (part 4 of 5)
Organism: Zymomonas mobilis
346 reactions and 187 genes.

207. uroporphyrinogen-I synthase(SPONTANEOUS)
   8 H+;Hydron + Hydroxymethylbilane → H2O;Water + Uroporphyrinogen I  (cytoplasm)

208. ATP diphosphatase, EC 3.6.1.8
   H2O;Water + ATP; Adenosine 5'-triphosphate → ADP; Adenosine 5'-diphosphate + Orthophosphate; Phosphate; Phosphoric acid; Orthophosphoric acid + H+;Hydron  (cytoplasm)
   Genes: Q5NNJ1 Closed in the default model.

209. 4-hydroxy-3-polyprenylbenzoate decarboxylase, EC 4.1.1.98
   H+;Hydron + 3-Octaprenyl-4-hydroxybenzoate; 4-Hydroxy-3-octaprenylbenzoate → CO2; Carbon dioxide + 2-Octaprenylphenol  (cytoplasm)

210. 2-Octaprenylphenol hydroxylase (anaerobic)
   3 H2O;Water + 2 ATP; Adenosine 5'-triphosphate + NAD+; NAD; Nicotinamide adenine dinucleotide; DPN; Diphosphopyridine nucleotide; Nadide; beta-NAD+ + 2-Octaprenylphenol → NADH; DPNH; Reduced nicotinamide adenine dinucleotide + 2 ADP; Adenosine 5'-diphosphate + 2 Orthophosphate; Phosphate; Phosphoric acid; Orthophosphoric acid + 3 H+;Hydron + 2-Octaprenyl-6-hydroxyphenol; 3-Octaprenylcatechol  (cytoplasm)

211. IMP dehydrogenase, EC 1.1.1.205
   H2O;Water + NAD+; NAD; Nicotinamide adenine dinucleotide; DPN; Diphosphopyridine nucleotide; Nadide; beta-NAD+ + 6-Thioinosine-5'-monophosphate; 9-(5-Phospho-1-ribofuranosyl)-6-mercaptopurine ⇌ NADH; DPNH; Reduced nicotinamide adenine dinucleotide + H+;Hydron + 6-Thioxanthine 5'-monophosphate  (cytoplasm)
   Genes: Q5NMW5

212. ubiquinone biosynthesis monooxygenase Coq7, EC 1.14.99.60
   NADPH; TPNH; Reduced nicotinamide adenine dinucleotide phosphate + Oxygen; + H+;Hydron + 2-Hexaprenyl-3-methyl-6-methoxy-1,4-benzoquinone → H2O;Water + NADP+; NADP; Nicotinamide adenine dinucleotide phosphate; beta-Nicotinamide adenine dinucleotide phosphate; TPN; Triphosphopyridine nucleotide; beta-NADP+ + 2-Hexaprenyl-3-methyl-5-hydroxy-6-methoxy-1,4-benzoquinone  (cytoplasm)

213. ATP diphosphatase, EC 3.6.1.8
   H2O;Water + ATP; Adenosine 5'-triphosphate → Diphosphate; Diphosphoric acid; Pyrophosphate; Pyrophosphoric acid; PPi + AMP; Adenosine 5'-monophosphate; Adenylic acid; Adenylate; 5'-AMP; 5'-Adenylic acid; 5'-Adenosine monophosphate; Adenosine 5'-phosphate + H+;Hydron  (cytoplasm)
   Genes: Q5NNJ1

214. (E)-4-hydroxy-3-methylbut-2-enyl-diphosphate synthase, EC 1.17.7.3
   H2O;Water + Oxidized flavodoxin + 1-Hydroxy-2-methyl-2-butenyl 4-diphosphate; (E)-4-Hydroxy-3-methyl-but-2-enyl diphosphate; (E)-4-Hydroxy-3-methylbut-2-en-1-yl diphosphate ⇌ H+;Hydron + Reduced flavodoxin + 2-C-Methyl-D-erythritol 2,4-cyclodiphosphate; 3-Methyl-1,2,3,4-tetrahydroxybutane-1,3-cyclic bisphosphate  (cytoplasm)
   Genes: Q5NR50

215. squalene synthase, EC 2.5.1.21
   NADPH; TPNH; Reduced nicotinamide adenine dinucleotide phosphate + H+;Hydron + 2 trans,trans-Farnesyl diphosphate; Farnesyl diphosphate; Farnesyl pyrophosphate; 2-trans,6-trans-Farnesyl diphosphate; (2E,6E)-Farnesyl diphosphate → NADP+; NADP; Nicotinamide adenine dinucleotide phosphate; beta-Nicotinamide adenine dinucleotide phosphate; TPN; Triphosphopyridine nucleotide; beta-NADP+ + 2 Diphosphate; Diphosphoric acid; Pyrophosphate; Pyrophosphoric acid; PPi + Squalene; Spinacene; Supraene  (cytoplasm)

216. 2-dehydro-L-idonate:NADP+ 5-oxidoreductase, EC 1.1.1.346, 1.1.1.274
   NADP+; NADP; Nicotinamide adenine dinucleotide phosphate; beta-Nicotinamide adenine dinucleotide phosphate; TPN; Triphosphopyridine nucleotide; beta-NADP+ + 2-Dehydro-L-idonate; 2-Dehydro-L-idonic acid; L-Sorbosonate; L-Sorbosonic acid; 2-Keto-L-gulonate; 2-Keto-L-gulonic acid; L-xylo-Hex-2-ulosonic acid; L-Ketoidonate; L-Ketoidonic acid ⇌ NADPH; TPNH; Reduced nicotinamide adenine dinucleotide phosphate + H+;Hydron + 2,5-Didehydro-D-gluconate; 2,5-Diketogluconic acid  (cytoplasm)

217. ubiquinone biosynthesis monooxygenase Coq7, EC 1.14.99.60
   NADPH; TPNH; Reduced nicotinamide adenine dinucleotide phosphate + Oxygen; + 2-Octaprenyl-3-methyl-6-methoxy-1,4-benzoquinone → H2O;Water + NADP+; NADP; Nicotinamide adenine dinucleotide phosphate; beta-Nicotinamide adenine dinucleotide phosphate; TPN; Triphosphopyridine nucleotide; beta-NADP+ + 2-Octaprenyl-3-methyl-5-hydroxy-6-methoxy-1,4-benzoquinone  (cytoplasm)
   Genes: Q5NLW7

218. 5'-nucleotidase (dIMP), EC 3.1.3.5
   H2O;Water + 2'-Deoxyinosine 5'-phosphate; dIMP → Orthophosphate; Phosphate; Phosphoric acid; Orthophosphoric acid + Deoxyinosine  (cytoplasm)

219. nucleoside-triphosphate pyrophosphatase or ATP diphosphatase, EC 3.6.1.19, 3.6.1.8
   H2O;Water + UTP; Uridine 5'-triphosphate; Uridine triphosphate → Diphosphate; Diphosphoric acid; Pyrophosphate; Pyrophosphoric acid; PPi + H+;Hydron + UMP; Uridylic acid; Uridine monophosphate; Uridine 5'-monophosphate; 5'Uridylic acid  (cytoplasm)
   Genes: Q5NNJ1

220. L-idonate 5-dehydrogenase, EC 1.1.1.264
   NADP+; NADP; Nicotinamide adenine dinucleotide phosphate; beta-Nicotinamide adenine dinucleotide phosphate; TPN; Triphosphopyridine nucleotide; beta-NADP+ + L-Idonate ⇌ NADPH; TPNH; Reduced nicotinamide adenine dinucleotide phosphate + H+;Hydron + 5-Dehydro-D-gluconate; 5-Dehydrogluconate  (cytoplasm)

221. nitrogenase iron protein NifH AND nitrogenase molybdenum-iron protein alpha AND beta chain, EC 1.18.6.1
   H2O;Water + ATP; Adenosine 5'-triphosphate + H+;Hydron + Reduced ferredoxin; Reduced ferredoxin [iron-sulfur] cluster + Acetylene; Ethyne → ADP; Adenosine 5'-diphosphate + Orthophosphate; Phosphate; Phosphoric acid; Orthophosphoric acid + Oxidized ferredoxin; Oxidized ferredoxin [iron-sulfur] cluster + Ethylene  (cytoplasm)
   Genes: Q5NLG3 and Q5NLG2 and Q5NLG1

222. nitrilase, EC 3.5.5.1
   2 H2O;Water + H+;Hydron + Benzonitrile; Phenyl cyanide; Cyanobenzene → Ammonia; NH3 + Benzoate; Benzoic acid; Benzenecarboxylic acid; Phenylformic acid; Dracylic acid  (cytoplasm)
   Genes: Q5NN79

223. cytochrome c peroxidase, EC 1.11.1.5
   Hydrogen peroxide; H2O2; Oxydol + 2 H+;Hydron + 2 Ferrocytochrome c; Cytochrome c2+; Reduced cytochrome c ⇌ 2 H2O;Water + 2 Ferricytochrome c; Cytochrome c3+  (cytoplasm)
   Genes: Q5NNF0

224. ATP diphosphatase, EC 3.6.1.8
   H2O;Water + CTP; Cytidine 5'-triphosphate; Cytidine triphosphate → Diphosphate; Diphosphoric acid; Pyrophosphate; Pyrophosphoric acid; PPi + CMP; Cytidine-5'-monophosphate; Cytidylic acid + H+;Hydron  (cytoplasm)
   Genes: Q5NNJ1

225. phosphoinositide phospholipase C, EC 3.1.4.11
   H2O;Water + 1-Phosphatidyl-D-myo-inositol; 1-Phosphatidyl-1D-myo-inositol; 1-Phosphatidyl-myo-inositol; Phosphatidyl-1D-myo-inositol; (3-Phosphatidyl)-1-D-inositol; 1,2-Diacyl-sn-glycero-3-phosphoinositol; Phosphatidylinositol ⇌ 2 H+;Hydron + 1,2-Diacyl-sn-glycerol;1,2-Diacylglycerol;L-1,2-Diacylglycerol + Inositol 1-phosphate; myo-Inositol 1-phosphate; 1D-myo-Inositol 1-phosphate; D-myo-Inositol 1-phosphate; 1D-myo-Inositol 1-monophosphate  (cytoplasm)
   Genes: ZMOp32x007

226. 2-aminoethylphosphonate---pyruvate transaminase, EC 2.6.1.37
   Pyruvate; Pyruvic acid; 2-Oxopropanoate; 2-Oxopropanoic acid; Pyroracemic acid + H+;Hydron + 2-Aminoethylphosphonate;(2-Aminoethyl)phosphonate;Ciliatine ⇌ L-Alanine; L-2-Aminopropionic acid; L-alpha-Alanine + Phosphonoacetaldehyde;2-Phosphonoacetaldehyde;2-Oxoethylphosphonate  (cytoplasm)
   Genes: ZMOp33x012

227. N-acetylmuramoyl-L-alanine amidase, EC 3.5.1.28
   H2O;Water + N-Acetylmuramoyl-Ala;N-Acetyl-D-muramoyl-L-alanine ⇌ L-Alanine; L-2-Aminopropionic acid; L-alpha-Alanine + N-Acetylmuramate;N-Acetylmuramic acid;N-Acetyl-D-muramoate  (cytoplasm)
   Genes: ZMOp36x001

228. R31
   44.92 ATP; Adenosine 5'-triphosphate + 0.307 L-Glutamate; L-Glutamic acid; L-Glutaminic acid; Glutamate + 1.903 Glycine; Aminoacetic acid; Gly + 2.144 L-Alanine; L-2-Aminopropionic acid; L-alpha-Alanine + 0.447 L-Lysine; Lysine acid; 2,6-Diaminohexanoic acid + 0.435 L-Aspartate; L-Aspartic acid; 2-Aminosuccinic acid; L-Asp + 0.317 L-Arginine; (S)-2-Amino-5-guanidinovaleric acid; L-Arg + 0.308 L-Glutamine; L-2-Aminoglutaramic acid + 0.383 L-Serine; L-2-Amino-3-hydroxypropionic acid; L-3-Hydroxy-alanine; Serine + 0.145 L-Methionine; Methionine; L-2-Amino-4methylthiobutyric acid + 0.093 L-Tryptophan; Tryptophan; (S)-alpha-Amino-beta-(3-indolyl)-propionic acid + 0.019 L-Phenylalanine; (S)-alpha-Amino-beta-phenylpropionic acid + 0.122 L-Tyrosine; (S)-3-(p-Hydroxyphenyl)alanine; (S)-2-Amino-3-(p-hydroxyphenyl)propionic acid; Tyrosine + 0.037 L-Cysteine; L-2-Amino-3-mercaptopropionic acid + 0.672 L-Leucine; 2-Amino-4-methylvaleric acid; (2S)-alpha-2-Amino-4-methylvaleric acid; (2S)-alpha-Leucine + 0.146 L-Histidine; (S)-alpha-Amino-1H-imidazole-4-propionic acid + 0.391 L-Proline; 2-Pyrrolidinecarboxylic acid + 0.435 L-Asparagine; 2-Aminosuccinamic acid + 1.057 L-Valine; 2-Amino-3-methylbutyric acid + 0.415 L-Threonine; 2-Amino-3-hydroxybutyric acid + 0.672 L-Isoleucine; 2-Amino-3-methylvaleric acid → 44.92 ADP; Adenosine 5'-diphosphate + 44.92 Orthophosphate; Phosphate; Phosphoric acid; Orthophosphoric acid + Protein  (cytoplasm)

229. phosphoinositide phospholipase C, EC 3.1.4.11
   H2O;Water + 1-Phosphatidyl-1D-myo-inositol 4-phosphate;Phosphatidylinositol 4-phosphate;1,2-Diacyl-sn-glycero-3-phospho-(1'-myo-inositol-4'-phosphate) ⇌ 1,2-Diacyl-sn-glycerol;1,2-Diacylglycerol;L-1,2-Diacylglycerol + 1D-myo-Inositol 1,4-bisphosphate;D-myo-Inositol 1,4 bisphosphate;myo-Inositol 1,4-bisphosphate;Inositol 1,4 bisphosphate  (cytoplasm)
   Genes: ZMOp32x007

230. phosphoinositide phospholipase C, EC 3.1.4.11
   H2O;Water + 1-Phosphatidyl-D-myo-inositol 4,5-bisphosphate;1-Phosphatidyl-1D-myo-inositol 4,5-bisphosphate;Phosphatidyl-myo-inositol 4,5-bisphosphate;Phosphatidylinositol-4,5-bisphosphate;1,2-Diacyl-sn-glycero-3-phospho-(1'-myo-inositol-4',5'-bisphosphate) ⇌ 1,2-Diacyl-sn-glycerol;1,2-Diacylglycerol;L-1,2-Diacylglycerol + D-myo-Inositol 1,4,5-trisphosphate;1D-myo-Inositol 1,4,5-trisphosphate;Inositol 1,4,5-trisphosphate;Ins(1,4,5)P3  (cytoplasm)
   Genes: ZMOp32x007

231. ATP diphosphatase, EC 3.6.1.8
   H2O;Water + UDP-glucose; UDPglucose; UDP-D-glucose; Uridine diphosphate glucose; UDP-alpha-D-glucose → 2 H+;Hydron + D-Glucose 1-phosphate; alpha-D-Glucose 1-phosphate; Cori ester; D-Glucose alpha-1-phosphate + UMP; Uridylic acid; Uridine monophosphate; Uridine 5'-monophosphate; 5'Uridylic acid  (cytoplasm)
   Genes: Q5NNJ1

232. asparagine synthase (glutamine-hydrolysing), EC 6.3.5.4
   H2O;Water + ATP; Adenosine 5'-triphosphate + L-Aspartate; L-Aspartic acid; 2-Aminosuccinic acid; L-Asp + L-Glutamine; L-2-Aminoglutaramic acid → Diphosphate; Diphosphoric acid; Pyrophosphate; Pyrophosphoric acid; PPi + AMP; Adenosine 5'-monophosphate; Adenylic acid; Adenylate; 5'-AMP; 5'-Adenylic acid; 5'-Adenosine monophosphate; Adenosine 5'-phosphate + L-Glutamate; L-Glutamic acid; L-Glutaminic acid; Glutamate + H+;Hydron + L-Asparagine; 2-Aminosuccinamic acid  (cytoplasm)

233. ornithine aminotransferase, EC 2.6.1.13
   2-Oxoglutarate; Oxoglutaric acid; 2-Ketoglutaric acid; alpha-Ketoglutaric acid + L-Ornithine; (S)-2,5-Diaminovaleric acid; (S)-2,5-Diaminopentanoic acid; (S)-2,5-Diaminopentanoate ⇌ L-Glutamate; L-Glutamic acid; L-Glutaminic acid; Glutamate + L-Glutamate 5-semialdehyde; L-Glutamate gamma-semialdehyde  (cytoplasm)

234. glutamate N-acetyltransferase, EC 2.3.1.35
   L-Glutamate; L-Glutamic acid; L-Glutaminic acid; Glutamate + N-Acetylornithine; N2-Acetyl-L-ornithine ⇌ L-Ornithine; (S)-2,5-Diaminovaleric acid; (S)-2,5-Diaminopentanoic acid; (S)-2,5-Diaminopentanoate + N-Acetyl-L-glutamate; N-Acetyl-L-glutamic acid  (cytoplasm)
   Genes: Q5NP13

235. glutamate-cysteine ligase, EC 6.3.2.2
   ATP; Adenosine 5'-triphosphate + L-Glutamate; L-Glutamic acid; L-Glutaminic acid; Glutamate + L-Cysteine; L-2-Amino-3-mercaptopropionic acid → ADP; Adenosine 5'-diphosphate + Orthophosphate; Phosphate; Phosphoric acid; Orthophosphoric acid + H+;Hydron + gamma-L-Glutamyl-L-cysteine; L-gamma-Glutamylcysteine; 5-L-Glutamyl-L-cysteine; gamma-Glutamylcysteine  (cytoplasm)
   Genes: H2VFN4

236. glutathione synthase, EC 6.3.2.3
   ATP; Adenosine 5'-triphosphate + Glycine; Aminoacetic acid; Gly + gamma-L-Glutamyl-L-cysteine; L-gamma-Glutamylcysteine; 5-L-Glutamyl-L-cysteine; gamma-Glutamylcysteine → ADP; Adenosine 5'-diphosphate + Orthophosphate; Phosphate; Phosphoric acid; Orthophosphoric acid + Glutathione; 5-L-Glutamyl-L-cysteinylglycine; N-(N-gamma-L-Glutamyl-L-cysteinyl)glycine; gamma-L-Glutamyl-L-cysteinyl-glycine; GSH; Reduced glutathione + H+;Hydron  (cytoplasm)
   Genes: Q5NL73

237. phosphoserine phosphatase, EC 3.1.3.3
   H2O;Water + O-Phospho-L-serine; L-O-Phosphoserine; 3-Phosphoserine; Dexfosfoserine → Orthophosphate; Phosphate; Phosphoric acid; Orthophosphoric acid + L-Serine; L-2-Amino-3-hydroxypropionic acid; L-3-Hydroxy-alanine; Serine  (cytoplasm)
   Genes: Q5NNE9

238. phosphatidylserine synthase, EC 2.7.8.8
   L-Serine; L-2-Amino-3-hydroxypropionic acid; L-3-Hydroxy-alanine; Serine + CDP-diacylglycerol; CDP-1,2-diacylglycerol; 1,2-Diacyl-sn-glycero-3-cytidine-5'-diphosphate → CMP; Cytidine-5'-monophosphate; Cytidylic acid + 3 H+;Hydron + Phosphatidylserine; Phosphatidyl-L-serine; 1,2-Diacyl-sn-glycerol 3-phospho-L-serine; 3-O-sn-Phosphatidyl-L-serine; O3-Phosphatidyl-L-serine; L-1-Phosphatidylserine  (cytoplasm)
   Genes: Q5NNC7

239. L-serine dehydratase, EC 4.3.1.17
   L-Serine; L-2-Amino-3-hydroxypropionic acid; L-3-Hydroxy-alanine; Serine → H2O;Water + Dehydroalanine; 2-Aminoacrylate; 2-Aminoprop-2-enoate  (cytoplasm)
   Genes: Q5NR41

240. acireductone synthase, EC 3.1.3.77
   H2O;Water + 2,3-Diketo-5-methylthiopentyl-1-phosphate; 5-(Methylthio)-2,3-dioxopentyl phosphate → Orthophosphate; Phosphate; Phosphoric acid; Orthophosphoric acid + H+;Hydron + 1,2-Dihydroxy-5-(methylthio)pent-1-en-3-one  (cytoplasm)

241. R122, EC 1.13.11.54
   Oxygen; + 1,2-Dihydroxy-5-(methylthio)pent-1-en-3-one → Formate; Methanoic acid; Formic acid + H+;Hydron + 4-Methylthio-2-oxobutanoic acid; 4-Methylthio-2-oxobutanoate; 2-Keto-4-methylthiobutyric acid; 2-Oxo-4-methylthiobutanoate; 2-Oxo-4-methylthiobutanoic acid  (cytoplasm)

242. cystathionine beta-lyase, EC 4.4.1.8
   H2O;Water + L-Cystine; L-Dicysteine; L-alpha-Diamino-beta-dithiolactic acid → Ammonia; NH3 + Pyruvate; Pyruvic acid; 2-Oxopropanoate; 2-Oxopropanoic acid; Pyroracemic acid + Thiocysteine; S-Mercapto-L-cysteine  (cytoplasm)
   Genes: Q5NQQ3

243. methionine-gamma-lyase, EC 4.4.1.11
   H2O;Water + L-Methionine; Methionine; L-2-Amino-4methylthiobutyric acid → Ammonia; NH3 + 2-Oxobutanoate; 2-Ketobutyric acid; 2-Oxobutyric acid; 2-Oxobutyrate; 2-Oxobutanoic acid; alpha-Ketobutyric acid; alpha-Ketobutyrate + Methanethiol; Methylmercaptan  (cytoplasm)
   Genes: Q5NPR0

244. acetolactate synthase I/II/III large AND small subunit, EC 2.2.1.6
   2-Oxobutanoate; 2-Ketobutyric acid; 2-Oxobutyric acid; 2-Oxobutyrate; 2-Oxobutanoic acid; alpha-Ketobutyric acid; alpha-Ketobutyrate + 2-(alpha-Hydroxyethyl)thiamine diphosphate; 2-Hydroxyethyl-ThPP → Thiamin diphosphate; Thiamine diphosphate; Thiamin pyrophosphate; TPP; ThPP + 4 H+;Hydron + (S)-2-Aceto-2-hydroxybutanoate; (S)-2-Hydroxy-2-ethyl-3-oxobutanoate  (cytoplasm)
   Genes: Q5NPP9 and Q5NNE7 and Q5NNE6

245. arginase, EC 3.5.3.1
   H2O;Water + L-Arginine; (S)-2-Amino-5-guanidinovaleric acid; L-Arg → L-Ornithine; (S)-2,5-Diaminovaleric acid; (S)-2,5-Diaminopentanoic acid; (S)-2,5-Diaminopentanoate + Urea; Carbamide  (cytoplasm)
   Genes: Q5NQE9

246. agmatine deiminase, EC 3.5.3.12
   H2O;Water + Agmatine; (4-Aminobutyl) guanidine → Ammonia; NH3 + N-Carbamoylputrescine  (cytoplasm)
   Genes: H2VFM9

247. succinylglutamate desuccinylase, EC 3.5.1.96
   H2O;Water + N-Succinyl-L-glutamate; (2S)-2-(3-Carboxypropanoylamino)pentanedioic acid → L-Glutamate; L-Glutamic acid; L-Glutaminic acid; Glutamate + Succinate; Succinic acid; Butanedionic acid; Ethylenesuccinic acid  (cytoplasm)

248. succinate dehydrogenase or fumarate reductase, cytochrome b subunit, EC 1.3.5.1
   Succinate; Succinic acid; Butanedionic acid; Ethylenesuccinic acid + Ubiquinone; Coenzyme Q; CoQ; Q ⇌ Fumarate; Fumaric acid; trans-Butenedioic acid + Ubiquinol; QH2; CoQH2  (cytoplasm)
   Genes: Q5NQ12

249. succinate dehydrogenase or fumarate reductase, cytochrome b subunit, EC 1.3.5.1
   Fumarate; Fumaric acid; trans-Butenedioic acid + Menaquinol; Reduced menaquinone; Vitamin K2 hydroquinone; Reduced vitamin K2 → Succinate; Succinic acid; Butanedionic acid; Ethylenesuccinic acid + Menaquinone; Vitamin K2  (cytoplasm)

250. Glycolate oxidase
   Glycolate; Glycolic acid; Hydroxyacetic acid + Menaquinone; Vitamin K2 → Glyoxylate; Glyoxalate; Glyoxylic acid + Menaquinol; Reduced menaquinone; Vitamin K2 hydroquinone; Reduced vitamin K2  (cytoplasm)

251. protoporphyrinogen oxidase (anaerobic), EC 1.3.3.4
   3 Fumarate; Fumaric acid; trans-Butenedioic acid + Protoporphyrinogen IX → 3 Succinate; Succinic acid; Butanedionic acid; Ethylenesuccinic acid + Protoporphyrin; Protoporphyrin IX; Porphyrinogen IX  (cytoplasm)

252. nitrilase, EC 3.5.5.1
   2 H2O;Water + 3-Indoleacetonitrile; Indol-3-ylacetonitrile; Indole-3-acetonitrile; (Indol-3-yl)acetonitrile → Ammonia; NH3 + Indole-3-acetate; Indole-3-acetic acid; (Indol-3-yl)acetate; Indoleacetate; Indoleacetic acid; IAA  (cytoplasm)
   Genes: Q5NN79

253. cystathionine beta-lyase, EC 4.4.1.8
   H2O;Water + L-Selenocystathionine → Ammonia; NH3 + Pyruvate; Pyruvic acid; 2-Oxopropanoate; 2-Oxopropanoic acid; Pyroracemic acid + Selenohomocysteine  (cytoplasm)
   Genes: Q5NQQ3

254. adenosylhomocysteinase, EC 3.3.1.1
   H2O;Water + Se-Adenosyl-L-selenohomocysteine; Se-Adenosylselenohomocysteine → Adenosine + Selenohomocysteine  (cytoplasm)
   Genes: Q5NR48

255. methionine-gamma-lyase, EC 4.4.1.11
   H2O;Water + L-Selenomethionine → Ammonia; NH3 + 2-Oxobutanoate; 2-Ketobutyric acid; 2-Oxobutyric acid; 2-Oxobutyrate; 2-Oxobutanoic acid; alpha-Ketobutyric acid; alpha-Ketobutyrate + Methaneselenol; Methylselenol  (cytoplasm)
   Genes: Q5NPR0

256. nitrilase, EC 3.5.5.1
   2 H2O;Water + gamma-Amino-gamma-cyanobutanoate; 4-Amino-4-cyanobutanoic acid → Ammonia; NH3 + D-Glutamate; D-Glutamic acid; D-Glutaminic acid; D-2-Aminoglutaric acid  (cytoplasm)
   Genes: Q5NN79

257. aminopeptidase N or leucyl aminopeptidase, EC 3.4.11.2, 3.4.11.1
   H2O;Water + Cys-Gly; L-Cysteinylglycine → Glycine; Aminoacetic acid; Gly + L-Cysteine; L-2-Amino-3-mercaptopropionic acid  (cytoplasm)
   Genes: H2VFQ8 or Q5NLL0 or Q5NPD0 or Q5NMX7

258. 3-deoxy-D-manno-octulosonate 8-phosphate phosphatase, EC 3.1.3.45
   H2O;Water + 3-Deoxy-D-manno-octulosonate 8-phosphate; 2-Dehydro-3-deoxy-D-octonate 8-phosphate → Orthophosphate; Phosphate; Phosphoric acid; Orthophosphoric acid + 3-Deoxy-D-manno-octulosonate; Ketodeoxyoctonate; KDO; 2-Dehydro-3-deoxy-D-octonate; 3-Deoxy-D-manno-2-octulosonate; 3-Deoxyoctulosonic acid  (cytoplasm)

259. 4-amino-2-methyl-5-phosphomethylpyrimidine synthetase
   H2O;Water + NAD+; NAD; Nicotinamide adenine dinucleotide; DPN; Diphosphopyridine nucleotide; Nadide; beta-NAD+ + Aminoimidazole ribotide; AIR; 1-(5'-Phosphoribosyl)-5-aminoimidazole; 5'-Phosphoribosyl-5-aminoimidazole; 1-(5-Phospho-D-ribosyl)-5-aminoimidazole; 5-Amino-1-(5-phospho-D-ribosyl)imidazole → NADH; DPNH; Reduced nicotinamide adenine dinucleotide + 2 Formate; Methanoic acid; Formic acid + 3 H+;Hydron + 4-Amino-2-methyl-5-phosphomethylpyrimidine; 4-Amino-5-phosphomethyl-2-methylpyrimidine  (cytoplasm)

260. Hydrolases, EC 3.1.3.-
   H2O;Water + 5-Amino-6-(5'-phospho-D-ribitylamino)uracil; 5-Amino-2,6-dioxy-4-(5'-phospho-D-ribitylamino)pyrimidine; 5-Amino-6-(5-phospho-D-ribitylamino)uracil → Orthophosphate; Phosphate; Phosphoric acid; Orthophosphoric acid + 5-Amino-6-(1-D-ribitylamino)uracil; 5-Amino-6-(D-ribitylamino)uracil; 6-(1-D-Ribitylamino)-5-amino-2,4-dihydroxypyrimidine; 6-(1-D-Ribitylamino)-5-aminouracil; 4-(1-D-Ribitylamino)-5-amino-2,6-dihydroxypyrimidine  (cytoplasm)

261. acid phosphatase, EC 3.1.3.2, 3.1.3.102
   H2O;Water + FMN; Riboflavin-5-phosphate; Flavin mononucleotide → Orthophosphate; Phosphate; Phosphoric acid; Orthophosphoric acid + Riboflavin; Lactoflavin; 7,8-Dimethyl-10-ribitylisoalloxazine; Vitamin B2  (cytoplasm)
   Genes: P14924 or Q5NRG9

262. NAD+ diphosphatase, EC 3.6.1.22
   H2O;Water + NAD+; NAD; Nicotinamide adenine dinucleotide; DPN; Diphosphopyridine nucleotide; Nadide; beta-NAD+ → AMP; Adenosine 5'-monophosphate; Adenylic acid; Adenylate; 5'-AMP; 5'-Adenylic acid; 5'-Adenosine monophosphate; Adenosine 5'-phosphate + 2 H+;Hydron + Nicotinamide D-ribonucleotide; NMN; Nicotinamide mononucleotide; Nicotinamide ribonucleotide; Nicotinamide nucleotide; beta-Nicotinamide D-ribonucleotide;beta-Nicotinamide ribonucleotide; beta-Nicotinamide mononucleotide  (cytoplasm)

263. NMN nucleosidase, EC 3.2.2.14
   H2O;Water + Nicotinamide D-ribonucleotide; NMN; Nicotinamide mononucleotide; Nicotinamide ribonucleotide; Nicotinamide nucleotide; beta-Nicotinamide D-ribonucleotide;beta-Nicotinamide ribonucleotide; beta-Nicotinamide mononucleotide → H+;Hydron + D-Ribose 5-phosphate; Ribose 5-phosphate + Nicotinamide; Nicotinic acid amide; Niacinamide; Vitamin PP  (cytoplasm)

264. 6-carboxytetrahydropterin synthase, EC 4.1.2.50
   H2O;Water + 7,8-Dihydroneopterin 3'-triphosphate; 2-Amino-4-hydroxy-6-(erythro-1,2,3-trihydroxypropyl)dihydropteridine triphosphate; 6-(L-erythro-1,2-Dihydroxypropyl 3-triphosphate)-7,8-dihydropterin; 6-[(1S,2R)-1,2-Dihydroxy-3-triphosphooxypropyl]-7,8-dihydropterin → H+;Hydron + Acetaldehyde; Ethanal + Triphosphate; Triphosphoric acid; Tripolyphosphate; Inorganic triphosphate + 6-Carboxy-5,6,7,8-tetrahydropterin; 6-Carboxytetrahydropterin  (cytoplasm)
   Genes: H2VFP1

265. glycolaldehyde dehydrogenase, EC 1.2.1.21
   H2O;Water + NAD+; NAD; Nicotinamide adenine dinucleotide; DPN; Diphosphopyridine nucleotide; Nadide; beta-NAD+ + Glycolaldehyde; Hydroxyacetaldehyde → NADH; DPNH; Reduced nicotinamide adenine dinucleotide + 2 H+;Hydron + Glycolate; Glycolic acid; Hydroxyacetic acid  (cytoplasm)

266. GTP cyclohydrolase I, EC 3.5.4.16
   H2O;Water + GTP; Guanosine 5'-triphosphate → Formate; Methanoic acid; Formic acid + H+;Hydron + 7,8-Dihydroneopterin 3'-triphosphate; 2-Amino-4-hydroxy-6-(erythro-1,2,3-trihydroxypropyl)dihydropteridine triphosphate; 6-(L-erythro-1,2-Dihydroxypropyl 3-triphosphate)-7,8-dihydropterin; 6-[(1S,2R)-1,2-Dihydroxy-3-triphosphooxypropyl]-7,8-dihydropterin  (cytoplasm)
   Genes: Q5NN57

267. cobaltochelatase CobS AND cobaltochelatase CobT
   H2O;Water + ATP; Adenosine 5'-triphosphate + Cobalt ion; Cobalt(2+); Co2+; Co(II) + Hydrogenobyrinate a,c diamide; Hydrogenobyrinate diamide; Hydrogenobyrinic acid a,c-diamide → ADP; Adenosine 5'-diphosphate + Orthophosphate; Phosphate; Phosphoric acid; Orthophosphoric acid + 2 H+;Hydron + Cob(II)yrinate a,c diamide; Cob(II)yrinate diamide; Cob(II)yrinic acid a,c-diamide; Cobyrinate a,c-diamide; Cobyrinic acid a,c-diamide  (cytoplasm)
   Genes: Q5NM92 and Q5NM93

268. 2-octaprenyl-6-methoxyphenol hydroxylase (anaerobic)
   3 H2O;Water + 2 ATP; Adenosine 5'-triphosphate + NAD+; NAD; Nicotinamide adenine dinucleotide; DPN; Diphosphopyridine nucleotide; Nadide; beta-NAD+ + 2-Octaprenyl-6-methoxyphenol → NADH; DPNH; Reduced nicotinamide adenine dinucleotide + 2 ADP; Adenosine 5'-diphosphate + 2 Orthophosphate; Phosphate; Phosphoric acid; Orthophosphoric acid + 3 H+;Hydron + 2-Octaprenyl-6-methoxy-1,4-benzoquinone  (cytoplasm)

269. 2-methoxy-6-polyprenyl-1,4-benzoquinol methylase, EC 2.1.1.201
   S-Adenosyl-L-methionine; S-Adenosylmethionine; AdoMet; SAM + 2-Octaprenyl-6-methoxy-1,4-benzoquinone → S-Adenosyl-L-homocysteine; S-Adenosylhomocysteine + H+;Hydron + 2-Octaprenyl-3-methyl-6-methoxy-1,4-benzoquinone  (cytoplasm)
   Genes: Q9X3X2

270. 2-Octaprenyl-3-methyl-6-methoxy-1,4-benzoquinol hydroxylase (anaerobic)
   3 H2O;Water + 2 ATP; Adenosine 5'-triphosphate + NAD+; NAD; Nicotinamide adenine dinucleotide; DPN; Diphosphopyridine nucleotide; Nadide; beta-NAD+ + 2-Octaprenyl-3-methyl-6-methoxy-1,4-benzoquinone → NADH; DPNH; Reduced nicotinamide adenine dinucleotide + 2 ADP; Adenosine 5'-diphosphate + 2 Orthophosphate; Phosphate; Phosphoric acid; Orthophosphoric acid + 4 H+;Hydron + 2-Octaprenyl-3-methyl-5-hydroxy-6-methoxy-1,4-benzoquinone  (cytoplasm)

271. 3-demethylubiquinone-9 3-methyltransferase, EC 2.1.1.64
   S-Adenosyl-L-methionine; S-Adenosylmethionine; AdoMet; SAM + 2-Octaprenyl-3-methyl-5-hydroxy-6-methoxy-1,4-benzoquinone → S-Adenosyl-L-homocysteine; S-Adenosylhomocysteine + Ubiquinone; Coenzyme Q; CoQ; Q  (cytoplasm)
   Genes: Q5NLY2

272. isochorismatase, EC 3.3.2.1
   H2O;Water + Isochorismate; Isochorismic acid → Pyruvate; Pyruvic acid; 2-Oxopropanoate; 2-Oxopropanoic acid; Pyroracemic acid + H+;Hydron + (2S,3S)-2,3-Dihydro-2,3-dihydroxybenzoate; (2S,3S)-2,3-Dihydroxy-2,3-dihydroxybenzoate  (cytoplasm)
   Genes: Q5NPH8 or Q5NL99

273. squalene-hopanol cyclase, EC 4.2.1.129
   H2O;Water + Squalene; Spinacene; Supraene → Diplopterol; 22-Hopanol; Hopan-22-ol  (cytoplasm)
   Genes: P33990 or Q5NM88

274. R35
   0.07 Diplopterol; 22-Hopanol; Hopan-22-ol + 0.024 Diploptene; 22(29)-Hopene; Hop-22(29)-ene + 0.579 Tetrahydroxybacteriohopane-ether + 0.692 Tetrahydroxybacteriohopane-glucosamine + 0.11 Tetrahydroxybacteriohopanetetrol → Hopanoid  (cytoplasm)